NrdR regulon
Shewanella amazonensis SB2B, RegPrecise 3

Biological process: Deoxyribonucleotide biosynthesis
Effector: Deoxyribonucleotides
Regulator family: NrdR
Regulator locus tag: Sama_1015
Regulog: NrdR - Shewanellaceae
Regulator type: Transcription factor
Regulation mode: repressor
Size: 5 genes in 2 operons
Method: comparative genomics reconstruction; positions are relative to the first gene's start codon

Regulated operons:
- nrdA-nrdB-SO2417. Sites: CCTCACTATCTTGTAT at -126 (score 3.7); GCACCATATCTTGTGT at -95 (score 4.4). Genes: nrdA (Sama_1728): Ribonucleotide reductase of class Ia (aerobic), alpha subunit (EC 1.17.4.1); nrdB (Sama_1727): Ribonucleotide reductase of class Ia (aerobic), beta subunit (EC 1.17.4.1); SO2417 (Sama_1726): Ferredoxin.
- nrdD-nrdG. Sites: ACACTACATTTTGTAT at -72 (score 4.6); GCTCAACATATAGTGA at -41 (score 4.1). Genes: nrdD (Sama_1275): Ribonucleotide reductase of class III (anaerobic), large subunit (EC 1.17.4.2); nrdG (Sama_1276): Ribonucleotide reductase of class III (anaerobic), activating protein (EC 1.97.1.4).
